Curated chemical-gene interactions, Comparative Toxicogenomics Database
Organism: Mus musculus

Effects on cell and tissue processes:
- [Diquat affects leucine metabolic process] which results in increased abundance of the compound, in Kidney (PMID 36851058)

Compound: Meglutol (MeSH D015093)
